AChR antibody-induced effects on myotubes expressing AChR clusters
AChR antibodies show a complex interaction with human skeletal muscle cells in a transcriptomic study. Yu Hong, et al. Sci Rep. 2020;10:11230. PMC7343820, Figure 8

AChR antibody-induced effects on myotubes expressing AChR clusters. 1. Cholesterol is involved in AChR internalization, modulation and recycling. 2. The dynamic process of actin polymerization and turnover is involved in AChR internalization. 3. Multiple myosin family genes and muscle contraction pathway genes were differentially expressed. 4. AChR antibodies induced an active response of extracellular matrix molecules. 5. Dysregulation of cellular homeostasis genes correlated closely with changes in lncRNA MEG3 gene expression.

Possible Homo sapiens genes, matched automatically to the figure's text: LRP4, MUSK, MEG3
